# C1b-C8y:*-S2x:C6a+N1a-C6a+N5x; N1a-N5x:*-C8y:C1b-C8y
KEGG reaction class RC03254 (atom-type changes at the reaction centre, the different atoms and the matched atoms)

Substrate-product pairs
  Glycine / ADP-5-ethyl-4-methylthiazole-2-carboxylate

Reactions
  NAD+ + Glycine + [Protein]-L-cysteine <=> ADP-5-ethyl-4-methylthiazole-2-carboxylate + Nicotinamide + [Protein]-dehydroalanine + 3 H2O (R10685)
  NAD+ + Glycine + Hydrogen sulfide <=> Nicotinamide + ADP-5-ethyl-4-methylthiazole-2-carboxylate + 3 H2O (R12026)

Pathways
  Thiamine metabolism (rn00730)
  Metabolic pathways (rn01100)
  Biosynthesis of cofactors (rn01240)

Orthologs
  cysteine-dependent adenosine diphosphate thiazole synthase [EC:2.4.2.60] (K03146)
  sulfide-dependent adenosine diphosphate thiazole synthase [EC:2.4.2.59] (K22699)
